Possible Homo sapiens genes, matched automatically to the figure's text: APC, CTNNB1, GSK3B, LRP6, LRP5

Caption: Regulation of the Wnt/β-catenin signalling pathway. (* As shown in the picture, Wnt signalling is divided into two states: on and off. In the off state, β-catenin in the cytoplasm is phosphorylated by the disruption complex with AXIN as the main scaffold and subsequently presented to the E3 ubiquitin ligase β-TrCP for ubiquitination and degradation. When Wnt ligands bind to FZD-LRP5/6 on the cell membrane, the disruption complex is recruited to the cell membrane. At this point, β-catenin cannot be phosphorylated and occupies the disruption complex, resulting in the accumulation of newly generated β-catenin in the cytoplasm, which then enters the nucleus to regulate TCF/LEF transcription by the action of related molecules)
Paper: The Wnt/β-catenin signalling pathway in Haematological Neoplasms. Siwei Yu, et al. Biomark Res. 2022;10:74. PMC9558365, F1
Pathway figure: Wnt/Beta-catenin signalling pathway in Haematological Neoplasms
